# Proton-coupled Amino acid Transporter 1
Class: transporter
Family: SLC36 family of proton-coupled amino acid transporters
Genes: human SLC36A1; mouse Slc36a1; rat Slc36a1

Ligands:
Approved drug: 17β-estradiol (inhibitor, inhibition; pIC50 5.0-5.2; human; PMID 32835702)
Approved drug: diclofenac (inhibitor, inhibition; pIC50 3.6; human; PMID 39861697)
Approved drug: ethinylestradiol (inhibitor, inhibition; pIC50 4.3-4.6; human; PMID 32835702)
Approved drug: flurbiprofen (inhibitor, inhibition; pIC50 3.5; human; PMID 39861697)
Approved drug: ibuprofen (inhibitor, inhibition; pIC50 3.0; human; PMID 39861697)
5-hydroxy-L-tryptophan (inhibitor, inhibition, non-selective; pKi 3.0; human; PMID 16126914)
5-hydroxytryptamine (inhibitor, inhibition, non-selective; pKi 2.2; human; PMID 16126914)
L-tryptophan (inhibitor, inhibition, non-selective; pKi 2.3; human; PMID 16126914)
indole-3-propionic acid (inhibitor, inhibition, non-selective; pKi 2.3; human; PMID 16126914)